Nilotinib Inhibition of BCR-ABL Action Pathway (SMP0031697, PW032595)

Organism: Homo sapiens
Category: Metabolite Pathway / Drug Action

Description
Nilotinib is a tyrosine kinase inhibitor used to treat chronic myelogenous leukemia (CML), a cancer characterized by increased and unregulated growth of white blood cells in the bone marrow and the accumulation of these cells in the blood. The cause of CML pathophysiology is the BCR-ABL fusion protein - the result of a genetic abnormality known as the Philadelphia chromosome in which Abelson Murine Leukemia viral oncogene homolog 1 (ABL1) translocates within the Breakpoint Cluster Region (BCR) gene on chromosome 22. BCR-ABL is a cytoplasm-targeted constitutively active tyrosine kinase that activates several oncogenic pathways which promote increased cell proliferation and survival including the MAPK/ERK Pathway, the JAK-STAT Pathway, and the PI3K/Akt pathway. Nilotinib is considered a second generation BCR-ABL inhibitor (Imatinib being the progenitor) that inhibits BCR-ABL activity by binding a highly conserved ATP binding site to effectively lock the tyrosine kinase in an inactive conformation. As a result, phosphate is unable to be transferred from ATP to activate oncogenic signalling cascades. For greater detail, refer to the pathway titled BCR-ABL Action in CML Pathogenesis. Nilotinib is able to bind ABL with greater affinity than Imatinib (20-fold to 30-fold increase). It is therefore administered to patients with Imatinib resistance. Notably, Nilotinib is ineffective against the T315I mutation in BCR-ABL, and further research is necessary.

Regulation
Ras activates (+) RAF
BCR-ABL/GRB2/GAB2/SOS1 complex (BCR-ABL1, GRB2, GAB2, SOS1) activates (+) Ras
MEK activates (+) MAPK
RAF activates (+) MEK
BCR-ABL/CRK/CRKL/CBL/PI3K complex (CRKL, BCR-ABL1, CRK, CBL, PIK3R1) activates (+) Akt
BCR-ABL/GRB2/GAB2/SOS1 complex (BCR-ABL1, GRB2, GAB2, SOS1) activates (+) BCR-ABL/CRK/CRKL/CBL/PI3K complex (CRKL, BCR-ABL1, CRK, CBL, PIK3R1)
Akt inhibits (-) FOXO
S-phase kinase-associated protein 2 (SKP2) inhibits (-) cyclin-dependent kinase inhibitor 1B
Akt activates (+) S-phase kinase-associated protein 2 (SKP2)
Serine/threonine-protein kinase mTOR (MTOR) activates (+) 70 kDa ribosomal protein S6 kinase
Akt activates (+) Serine/threonine-protein kinase mTOR (MTOR)
Bcl2-associated agonist of cell death (BAD) inhibits (-) Bcl-2-like protein 1 (BCL2L1)
Akt inhibits (-) Bcl2-associated agonist of cell death (BAD)
E3 ubiquitin-protein ligase Mdm2 (MDM2) inhibits (-) Cellular tumor antigen p53 (TP53)
Akt activates (+) E3 ubiquitin-protein ligase Mdm2 (MDM2)
BCR-ABL/GRB2/GAB2/SOS1 complex (BCR-ABL1, GRB2, GAB2, SOS1) activates (+) Tyrosine-protein kinase JAK2 (JAK2)
BCR-ABL/GRB2/GAB2/SOS1 complex (BCR-ABL1, GRB2, GAB2, SOS1) activates (+) STAT5A homodimer complex
Tyrosine-protein kinase JAK2 (JAK2) activates (+) STAT5A homodimer complex
Tyrosine-protein kinase JAK2 (JAK2) activates (+) Myc proto-oncogene protein (MYC)
Nilotinib inhibits (-) BCR-ABL

Proteins
Ras; RAF; MEK; MAPK; Akt; S-phase kinase-associated protein 2 (SKP2, Q13309); E3 ubiquitin-protein ligase CBL (CBL, P22681); Serine/threonine-protein kinase mTOR (MTOR, P42345); Ribosomal protein S6 kinase beta-1 (RPS6KB1, P23443); Phosphatidylinositol 3-kinase regulatory subunit alpha (PIK3R1, P27986); Bcl2-associated agonist of cell death (BAD, Q92934); GRB2-associated-binding protein 2 (GAB2, Q9UQC2); Cyclin-dependent kinase inhibitor 1B (CDKN1B, P46527); Bcl-2-like protein 1 (BCL2L1, Q07817); Growth factor receptor-bound protein 2 (GRB2, P62993); Cellular tumor antigen p53 (TP53, P04637); Tyrosine-protein kinase JAK2 (JAK2, O60674); Signal transducer and activator of transcription 5A (STAT5A, P42229); Myc proto-oncogene protein (MYC, P01106); Son of sevenless homolog 1 (SOS1, Q07889); Adapter molecule crk (CRK, P46108); Bcr-abl1 fusion protein (BCR-ABL1, A8E194); E3 ubiquitin-protein ligase Mdm2 (MDM2, Q00987); FOXO; Crk-like protein (CRKL, P46109)

Metabolites
Nilotinib

References
PMID 17853901, PMID 21098337, PMID 22156549, PMID 29126136, PMID 1322798, PMID 10051406, PMID 8491186, PMID 10068651, PMID 9628581, PMID 16554811, PMID 22827337, PMID 11868160, PMID 17143285, PMID 1630456, PMID 8378094, PMID 8657152, PMID 8361759, PMID 15461802